Organism: Homo sapiens
Source: CollecTRI2
Regulator class: DNA-binding transcription factor
Content: signed links from curated resources and from text mining of abstracts (ExTRI2); counts in brackets are statements of an increase or a decrease

Activated targets (6):
- TRIB3 (tribbles pseudokinase 3): ExTRI2; PMID 33433611
- KLF2 (KLF transcription factor 2): ExTRI2; PMID 33433611
- APEX1 (apurinic/apyrimidinic endodeoxyribonuclease 1): ExTRI2 (3 up, 0 down); PMID 19836314
- YWHAG (tyrosine 3-monooxygenase/tryptophan 5-monooxygenase activation protein gamma): ExTRI2 (2 up, 0 down); PMID 23851690
- BST2 (bone marrow stromal cell antigen 2): ExTRI2; PMID 35864225
- IL6R (interleukin 6 receptor): ExTRI2; PMID 31633019

Targets with no sign in the literature, given a positive sign by the database's default rules (7):
- CDKN1A (cyclin dependent kinase inhibitor 1A): ExTRI2; PMID 26067234
- HOXA7 (homeobox A7): ExTRI2; PMID 18082152
- KLF4 (KLF transcription factor 4): ExTRI2; PMID 37429951
- MBD1 (methyl-CpG binding domain protein 1): ExTRI2; PMID 12242013
- TGFB1 (transforming growth factor beta 1): ExTRI2; PMID 37735441
- TRIM71 (tripartite motif containing 71): ExTRI2; PMID 37670562
- ZAP70 (zeta chain of T cell receptor associated protein kinase 70): ExTRI2; PMID 27210293

Regulator: CXXC1 (CXXC finger protein 1)
